# transcriptional regulator AguR (aguR, PA0294)

Organism: Pseudomonas aeruginosa PAO1
Location: Cytoplasmic
General function: negative regulation of hydrolase activity
Specific function: DNA binding

## Gene Ontology
Function: DNA binding
Process: negative regulation of hydrolase activity